Biosynthesis, Structure Diversity and Bioactivity of Sterigmatocystins and Aflatoxins: A Review
The Biosynthesis, Structure Diversity and Bioactivity of Sterigmatocystins and Aflatoxins: A Review. Wenxing Li, et al. J Fungi (Basel). 2024 Jun;10(6). PMC11204465, F1

Outline of the biosynthetic pathway of STCs and AFs
